A compound

[Properties]
  Formula: C3H6O2
  Exact mass: 74.0368
  Mol weight: 74.08

[Reactions]
  Methylglyoxal + NADPH + H+ <=> this compound + NADP+ (R02528, EC 1.1.1.-)
  Propane-1,2-diol + NAD+ <=> this compound + NADH + H+ (R10717, EC 1.1.1.6)
  Methylglyoxal + NADH + H+ <=> this compound + NAD+ (R10718, EC 1.1.1.-)
  L-Tyrosine + D-Ribulose 5-phosphate <=> (2S)-3-(4-Hydroxyphenyl)-2-isocyanopropanoate + this compound + Formaldehyde + Orthophosphate + H2O (R12150, EC 4.1.99.24)
  L-Tryptophan + D-Ribulose 5-phosphate <=> (2S)-3-(1H-Indol-3-yl)-2-isocyanopropanoate + this compound + Formaldehyde + Orthophosphate + H2O (R12151, EC 4.1.99.25)
  (2S)-2,3-Dihydroxypropane-1-sulfonate <=> this compound + Sulfite (R12764, EC 4.4.1.41)

[Pathways]
  Sulfoquinovose metabolism (map00566)
  Propanoate metabolism (map00640)
  Metabolic pathways (map01100)

Name of this compound: Hydroxyacetone
KEGG compound C05235
Also called: Acetol; 1-Hydroxy-2-propanone; 2-Ketopropyl alcohol; Acetone alcohol; Pyruvinalcohol; Pyruvic alcohol; Methylketol

[Cross-references]
  CAS: 116-09-6
  PubChem: 7630
  ChEBI: 27957
  KNApSAcK: C00019558
  PDB-CCD: 4Y8[PDBj]
  J-GLOBAL: J2.470H
